Bazzani2012 - Genome scale networks of P.falciparum and human hepatocyte (BioModels MODEL1206070000) (part 5 of 9)

Organism: Homo sapiens; Plasmodium falciparum
Publication: PMID 22937810
Annotated as: GO:0040008

Bazzani2012 - Genome scale networks of P.falciparum and human hepatocyte
This model is described in the article:
Network-based assessment of the selectivity of metabolic drug targets in Plasmodium falciparum with respect to human liver metabolism.
Bazzani S, Hoppe A, Holzhütter HG.
BMC Syst Biol. 2012 Aug 31;6(1):118. PMID: 2937810
Abstract:
ABSTRACT:
BACKGROUND: The search for new drug targets for antibiotics against Plasmodium falciparum, a major cause of human deaths, is a pressing scientific issue, as multiple resistance strains spread rapidly. Metabolic network-based analyses may help to identify those parasite's essential enzymes whose homologous counterparts in the human host cells are either absent, non-essential or relatively less essential. RESULTS:
Using the well-curated metabolic networks PlasmoNet of the parasite Plasmodium falciparum and HepatoNet1 of the human hepatocyte, the selectivity of 48 experimental antimalarial drug targets was analyzed. Applying in silico gene deletions, 24 of these drug targets were found to be perfectly selective, in that they were essential for the parasite but non-essential for the human cell. The selectivity of a subset of enzymes, that were essential in both models, was evaluated with the reduced fitness concept. It was, then, possible to quantify the reduction in functional fitness of the two networks under the progressive inhibition of the same enzymatic activity. Overall, this in silico analysis provided a selectivity ranking that was in line with numerous in vivo and in vitro observations. CONCLUSIONS:
Genome-scale models can be useful to depict and quantify the effects of enzymatic inhibitions on the impaired production of biomass components. From the perspective of a host-pathogen metabolic interaction, an estimation of the drug targets-induced consequences can be beneficial for the development of a selective anti-parasitic drug.

171. Q00182_m: 3 mRNA_m + 0.02 Glutaminyl-tRNA [mitochondrion] + 0.03 L-Methionyl-tRNA [mitochondrion] + 0.09 L-Phenylalanyl-tRNA(Phe) [mitochondrion] + 0.04 L-Alanyl-tRNA [mitochondrion] + 0.06 L-Valyl-tRNA(Val) [mitochondrion] + 0.04 L-Prolyl-tRNA(Pro) [mitochondrion] + 0.03 L-Histidyl-tRNA(His) [mitochondrion] + 0.02 L-Arginyl-tRNA(Arg) [mitochondrion] + 0.02 L-Glutamyl-tRNA(Glu) [mitochondrion] + 0.09 L-Seryl-tRNA(Ser) [mitochondrion] + 0.12 L-Isoleucyl-tRNA(Ile) [mitochondrion] + 0.06 L-Tyrosyl-tRNA(Tyr) [mitochondrion] + 0.14 L-Leucyl-tRNA [mitochondrion] + 0.02 L-Aspartyl-tRNA(Asp) [mitochondrion] + 0.02 L-Cysteinyl-tRNA(Cys) [mitochondrion] + 0.07 L-Threonyl-tRNA(Thr) [mitochondrion] + 0.04 L-Asparaginyl-tRNA(Asn) [mitochondrion] + 0.06 Glycyl-tRNA(Gly) [mitochondrion] + 0.02 L-Lysyl-tRNA [mitochondrion] + 0.02 L-Tryptophanyl-tRNA(Trp) [mitochondrion] + 2 GTP [mitochondrion] <=> 0.02 tRNA(Lys) [mitochondrion] + 0.03 tRNA(Met) [mitochondrion] + 0.02 tRNA(Asp) [mitochondrion] + 0.09 tRNA(Ser) [mitochondrion] + 0.06 tRNA(Tyr) [mitochondrion] + 0.06 tRNA(Gly) [mitochondrion] + 0.07 tRNA(Thr) [mitochondrion] + Protein [mitochondrion] + 0.04 tRNA(Ala) [mitochondrion] + 0.02 tRNA(Arg) [mitochondrion] + 0.14 tRNA(Leu) [mitochondrion] + 0.42 GMP [mitochondrion] + 0.09 tRNA(Phe) [mitochondrion] + 0.04 tRNA(Pro) [mitochondrion] + 1.23 UMP [mitochondrion] + 2 Orthophosphate [mitochondrion] + 0.93 AMP [mitochondrion] + 0.02 tRNA(Glu) [mitochondrion] + 0.04 tRNA(Asn) [mitochondrion] + 0.12 tRNA(Ile) [mitochondrion] + 0.02 tRNA(Cys) [mitochondrion] + 0.03 tRNA(His) [mitochondrion] + 0.02 tRNA(Trp) [mitochondrion] + 0.06 tRNA(Val) [mitochondrion] + 2 GDP [mitochondrion] + 0.42 CMP [mitochondrion] + 0.02 tRNA(Gln) [mitochondrion]
172. Q00183_c: H2O [cytosol] + Protein [cytosol] <=> 0.04 L-Phenylalanine [cytosol] + 0.02 L-Methionine [cytosol] + 0.04 L-Threonine [cytosol] + 0.06 L-Aspartate [cytosol] + 0.03 Glycine [cytosol] + 0.005 L-Tryptophan [cytosol] + 0.02 L-Cysteine [cytosol] + 0.06 L-Tyrosine [cytosol] + 0.09 L-Isoleucine [cytosol] + 0.02 L-Proline [cytosol] + 0.03 L-Arginine [cytosol] + 0.14 L-Asparagine [cytosol] + 0.02 L-Alanine [cytosol] + 0.12 L-Lysine [cytosol] + 0.03 L-Glutamine [cytosol] + 0.04 L-Valine [cytosol] + 0.02 L-Histidine [cytosol] + 0.08 L-Leucine [cytosol] + 0.06 L-Serine [cytosol] + 0.07 L-Glutamate [cytosol]
173. Q00184_a: Oxygen [apicoplast] + 2 H+ [apicoplast] + 2 Ferrocytochrome b5 [apicoplast] + Oleoyl-[acyl-carrier protein] [apicoplast] <=> Linoleoyl-[acyl-carrier protein] + 2 Ferricytochrome b5 [apicoplast] + H2O [apicoplast]
174. Q00185_a: Linoleoyl-[acyl-carrier protein] + H2O [apicoplast] <=> Linoleate [apicoplast] + Acyl-carrier protein [apicoplast]
175. Q00186_a: Oxygen [apicoplast] + Oleoyl-CoA [apicoplast] + 2 H+ [apicoplast] + 2 Ferrocytochrome b5 [apicoplast] <=> 2 Ferricytochrome b5 [apicoplast] + Linoleoyl-CoA [apicoplast] + H2O [apicoplast]
176. Q00187_a: 0.0214 (9Z)-Hexadecenoic acid [apicoplast] + 0.3232 Hexadecanoic acid [apicoplast] + 0.2482 (9Z)-Octadecenoic acid [apicoplast] + 0.1233 Linoleate [apicoplast] + 0.1327 Octadecanoic acid [apicoplast] <=> 0.8488 Fatty acid [apicoplast]
177. Q00187_c: 0.1327 Octadecanoic acid [cytosol] + 0.1233 Linoleate [cytosol] + 0.3232 Hexadecanoic acid [cytosol] + 0.2482 (9Z)-Octadecenoic acid [cytosol] + 0.0214 (9Z)-Hexadecenoic acid [cytosol] <=> 0.8488 Fatty acid [cytosol]
178. Q00188_a: 0.2482 Oleoyl-CoA [apicoplast] + 0.3232 Palmitoyl-CoA [apicoplast] + 0.1233 Linoleoyl-CoA [apicoplast] + 0.1327 Stearoyl-CoA [apicoplast] + 0.0214 (9Z)-Hexadecenoyl-CoA [apicoplast] <=> 0.8488 Acyl-CoA [apicoplast]
179. Q00188_c: 0.0214 (9Z)-Hexadecenoyl-CoA [cytosol] + 0.3232 Palmitoyl-CoA [cytosol] + 0.1327 Stearoyl-CoA [cytosol] + 0.1233 Linoleoyl-CoA [cytosol] + 0.2482 Oleoyl-CoA [cytosol] <=> 0.8488 Acyl-CoA [cytosol]
180. Q00189_a: 0.1327 Stearoyl-[acyl-carrier protein] [apicoplast] + 0.1233 Linoleoyl-[acyl-carrier protein] + 0.2482 Oleoyl-[acyl-carrier protein] [apicoplast] + 0.0214 C16520_a + 0.3232 Hexadecanoyl-[acp] [apicoplast] <=> 0.8488 Fatty_acid_PL_ACP
181. Q00190_a: Chitin + H2O [apicoplast] <=> N-Acetyl-D-glucosaminide
182. Q00191_a: Chitin + H2O [apicoplast] <=> N-Acetyl-D-glucosamine [apicoplast]
183. Q00192_a: NADPH [apicoplast] + D-Galactose [apicoplast] <=> NADP+ [apicoplast] + 3-Keto-beta-D-galactose
184. Q00193_c: Protein [cytosol] <=> [eIF5A-precursor]-lysine
185. Q00194_c: Protein [cytosol] <=> Thioredoxin [cytosol]
186. Q00195_c: NADP+ [cytosol] + Thioredoxin [cytosol] + active-thioredoxin-reductase <=> NADPH [cytosol] + H+ [cytosol] + Oxidized thioredoxin [cytosol]
187. Q00196_c: S-Adenosyl-L-homocysteine [cytosol] + H2O [cytosol] <=> L-Homocysteine [cytosol] + active-SAH-hydrolase + Adenosine [cytosol]
188. Q00197_c: Fe2+ [cytosol] + Protein [cytosol] <=> Oxidized ferredoxin [cytosol]
189. R00004_c: Pyrophosphate [cytosol] + H2O [cytosol] <=> 2 Orthophosphate [cytosol]
190. R00009_c: 2 H2O2 [cytosol] <=> 2 H2O [cytosol] + Oxygen [cytosol]
191. R00009_v: 2 H2O2 [food_vacuole] <=> Oxygen [food_vacuole] + 2 H2O [food_vacuole]
192. R00014_a: Thiamin diphosphate [apicoplast] + Pyruvate [apicoplast] <=> 2-(alpha-Hydroxyethyl)thiamine diphosphate + CO2 [apicoplast]
193. R00016_c: 2 D-Glucose 1-phosphate <=> D-Glucose 1,6-bisphosphate + D-Glucose [cytosol]
194. R00034_c: Cyclobutadipyrimidine <=> 2 Pyrimidine 5'-deoxynucleotide
195. R00036_a: 2 5-Aminolevulinate [apicoplast] <=> Porphobilinogen [apicoplast] + 2 H2O [apicoplast]
196. R00081_c: 4 Ferrocytochrome c + Oxygen [cytosol] <=> 2 H2O [cytosol] + 4 Ferricytochrome c
197. R00084_a: 4 Porphobilinogen [apicoplast] + H2O [apicoplast] <=> Hydroxymethylbilane [apicoplast] + 4 NH3 [apicoplast]
198. R00084_m: 4 Porphobilinogen [mitochondrion] + H2O [mitochondrion] <=> 4 NH3 [mitochondrion] + Hydroxymethylbilane [mitochondrion]
199. R00085_a: ATP [apicoplast] + 2 H2O [apicoplast] <=> AMP [apicoplast] + 2 Orthophosphate [apicoplast]
200. R00086_a: ATP [apicoplast] + H2O [apicoplast] <=> ADP [apicoplast] + Orthophosphate [apicoplast]
201. R00086_c: ATP [cytosol] + H2O [cytosol] <=> Orthophosphate [cytosol] + ADP [cytosol]
202. R00086_m: ATP [mitochondrion] + H2O [mitochondrion] <=> Orthophosphate [mitochondrion] + ADP [mitochondrion]
203. R00086_n: H2O [nucleus] + ATP [nucleus] <=> ADP [nucleus] + Orthophosphate [nucleus]
204. R00089_a: ATP [apicoplast] <=> Pyrophosphate [apicoplast] + 3',5'-Cyclic AMP [apicoplast]
205. R00093_c: NAD+ [cytosol] + 2 L-Glutamate [cytosol] <=> L-Glutamine [cytosol] + 2-Oxoglutarate [cytosol] + H+ [cytosol] + NADH [cytosol]
206. R00100_m: 2 Ferricytochrome b5 [mitochondrion] + NADH [mitochondrion] + H+ [mitochondrion] <=> 2 Ferrocytochrome b5 [mitochondrion] + NAD+ [mitochondrion]
207. R00102_c: NAD+ [cytosol] + H2O [cytosol] <=> ADP-ribose + Nicotinamide [cytosol]
208. R00103_c: NAD+ [cytosol] + H2O [cytosol] <=> Nicotinamide D-ribonucleotide + AMP [cytosol]
209. R00104_c: NAD+ [cytosol] + ATP [cytosol] <=> NADP+ [cytosol] + ADP [cytosol]
210. R00105_c: ATP [cytosol] + NADH [cytosol] <=> NADPH [cytosol] + ADP [cytosol]
211. R00112_a: NADPH [apicoplast] + NAD+ [apicoplast] <=> NADH [apicoplast] + NADP+ [apicoplast]
212. R00112_m: NADPH [mitochondrion] + NAD+ [mitochondrion] <=> NADH [mitochondrion] + NADP+ [mitochondrion]
213. R00114_c: NADP+ [cytosol] + 2 L-Glutamate [cytosol] <=> L-Glutamine [cytosol] + NADPH [cytosol] + 2-Oxoglutarate [cytosol] + H+ [cytosol]
214. R00118_a: NADP+ [apicoplast] + H2O [apicoplast] <=> Orthophosphate [apicoplast] + NAD+ [apicoplast]
215. R00120_c: 2 Glutathione [cytosol] + Oxygen [cytosol] <=> Glutathione disulfide [cytosol] + H2O2 [cytosol]
216. R00122_a: ADP [apicoplast] + H2O [apicoplast] <=> AMP [apicoplast] + Orthophosphate [apicoplast]
217. R00127_m: AMP [mitochondrion] + ATP [mitochondrion] <=> 2 ADP [mitochondrion]
218. R00130_a: Dephospho-CoA [apicoplast] + ATP [apicoplast] <=> ADP [apicoplast] + CoA [apicoplast]
219. R00137_c: Nicotinamide D-ribonucleotide + ATP [cytosol] <=> Pyrophosphate [cytosol] + NAD+ [cytosol]
220. R00149_c: 2 ATP [cytosol] + H2O [cytosol] + CO2 [cytosol] + NH3 [cytosol] <=> Carbamoyl phosphate [cytosol] + Orthophosphate [cytosol] + 2 ADP [cytosol]
221. R00155_a: UDP [apicoplast] + H2O [apicoplast] <=> Orthophosphate [apicoplast] + UMP [apicoplast]
222. R00155_er: UDP [endoplasmic_reticulum] + H2O [endoplasmic_reticulum] <=> Orthophosphate [endoplasmic_reticulum] + UMP [endoplasmic_reticulum]
223. R00156_c: UDP [cytosol] + ATP [cytosol] <=> ADP [cytosol] + UTP [cytosol]
224. R00156_m: ATP [mitochondrion] + UDP [mitochondrion] <=> ADP [mitochondrion] + UTP [mitochondrion]
225. R00157_c: AMP [cytosol] + UTP [cytosol] <=> UDP [cytosol] + ADP [cytosol]
226. R00158_a: ATP [apicoplast] + UMP [apicoplast] <=> ADP [apicoplast] + UDP [apicoplast]
227. R00159_a: UTP [apicoplast] + H2O [apicoplast] <=> UDP [apicoplast] + Orthophosphate [apicoplast]
228. R00161_c: ATP [cytosol] + FMN [cytosol] <=> Pyrophosphate [cytosol] + FAD [cytosol]
229. R00174_c: ATP [cytosol] + Pyridoxal [cytosol] <=> ADP [cytosol] + Pyridoxal phosphate
230. R00177_c: S-Adenosyl-L-methionine [cytosol] + Pyrophosphate [cytosol] + Orthophosphate [cytosol] <=> ATP [cytosol] + H2O [cytosol] + L-Methionine [cytosol]
231. R00178_c: S-Adenosyl-L-methionine [cytosol] <=> CO2 [cytosol] + S-Adenosylmethioninamine
232. R00181_c: AMP [cytosol] + H2O [cytosol] <=> NH3 [cytosol] + IMP [cytosol]
233. R00184_c: P1,P4-Bis(5'-adenosyl) tetraphosphate + H2O [cytosol] <=> AMP [cytosol] + ATP [cytosol]
234. R00189_c: ATP [cytosol] + Deamino-NAD+ + NH3 [cytosol] <=> Pyrophosphate [cytosol] + AMP [cytosol] + NAD+ [cytosol]
235. R00191_c: H2O [cytosol] + 3',5'-Cyclic AMP [cytosol] <=> AMP [cytosol]
236. R00200_a: Pyruvate [apicoplast] + ATP [apicoplast] <=> ADP [apicoplast] + Phosphoenolpyruvate [apicoplast]
237. R00200_c: ATP [cytosol] + Pyruvate [cytosol] <=> Phosphoenolpyruvate [cytosol] + ADP [cytosol]
238. R00212_c: Acetyl-CoA [cytosol] + Formate [cytosol] <=> CoA [cytosol] + Pyruvate [cytosol]
239. R00229_c: CoA [cytosol] + ATP [cytosol] + Acetate <=> Acetyl-CoA [cytosol] + Orthophosphate [cytosol] + ADP [cytosol]
240. R00235_c: CoA [cytosol] + ATP [cytosol] + Acetate <=> Acetyl-CoA [cytosol] + Pyrophosphate [cytosol] + AMP [cytosol]
241. R00236_c: CoA [cytosol] + Acetyl adenylate <=> Acetyl-CoA [cytosol] + AMP [cytosol]
242. R00238_c: 2 Acetyl-CoA [cytosol] <=> CoA [cytosol] + Acetoacetyl-CoA [cytosol]
243. R00243_a: L-Glutamate [apicoplast] + NAD+ [apicoplast] + H2O [apicoplast] <=> NADH [apicoplast] + H+ [apicoplast] + NH3 [apicoplast] + 2-Oxoglutarate [apicoplast]
244. R00243_c: NAD+ [cytosol] + H2O [cytosol] + L-Glutamate [cytosol] <=> 2-Oxoglutarate [cytosol] + H+ [cytosol] + NH3 [cytosol] + NADH [cytosol]
245. R00248_a: L-Glutamate [apicoplast] + NADP+ [apicoplast] + H2O [apicoplast] <=> H+ [apicoplast] + NADPH [apicoplast] + NH3 [apicoplast] + 2-Oxoglutarate [apicoplast]
246. R00248_c: H2O [cytosol] + NADP+ [cytosol] + L-Glutamate [cytosol] <=> NADPH [cytosol] + 2-Oxoglutarate [cytosol] + H+ [cytosol] + NH3 [cytosol]
247. R00253_c: ATP [cytosol] + L-Glutamate [cytosol] + NH3 [cytosol] <=> L-Glutamine [cytosol] + Orthophosphate [cytosol] + ADP [cytosol]
248. R00256_c: L-Glutamine [cytosol] + H2O [cytosol] <=> L-Glutamate [cytosol] + NH3 [cytosol]
249. R00257_c: L-Glutamine [cytosol] + ATP [cytosol] + H2O [cytosol] + Deamino-NAD+ <=> Pyrophosphate [cytosol] + AMP [cytosol] + NAD+ [cytosol] + L-Glutamate [cytosol]
250. R00259_c: Acetyl-CoA [cytosol] + L-Glutamate [cytosol] <=> CoA [cytosol] + N-Acetyl-L-glutamate
251. R00267_m: NADP+ [mitochondrion] + Isocitrate <=> NADPH [mitochondrion] + CO2 [mitochondrion] + 2-Oxoglutarate [mitochondrion] + H+ [mitochondrion]
252. R00268_m: Oxalosuccinate <=> CO2 [mitochondrion] + 2-Oxoglutarate [mitochondrion]
253. R00274_a: 2 Glutathione [apicoplast] + H2O2 [apicoplast] <=> Glutathione disulfide [apicoplast] + 2 H2O [apicoplast]
254. R00274_m: 2 Glutathione [mitochondrion] + H2O2 [mitochondrion] <=> Glutathione disulfide [mitochondrion] + 2 H2O [mitochondrion]
255. R00277_c: Pyridoxamine phosphate + H2O [cytosol] + Oxygen [cytosol] <=> H2O2 [cytosol] + NH3 [cytosol] + Pyridoxal phosphate
256. R00278_c: Pyridoxine phosphate [cytosol] + Oxygen [cytosol] <=> H2O2 [cytosol] + Pyridoxal phosphate
257. R00286_c: UDP-glucose [cytosol] + 2 NAD+ [cytosol] + H2O [cytosol] <=> 2 H+ [cytosol] + 2 NADH [cytosol] + UDP-glucuronate
258. R00289_c: D-Glucose 1-phosphate + UTP [cytosol] <=> UDP-glucose [cytosol] + Pyrophosphate [cytosol]
259. R00291_c: UDP-glucose [cytosol] <=> UDP-D-galactose [cytosol]
260. R00299_c: ATP [cytosol] + D-Glucose [cytosol] <=> ADP [cytosol] + D-Glucose 6-phosphate
261. R00310_m: Protoporphyrin + Fe2+ [mitochondrion] <=> 2 H+ [mitochondrion] + Heme [mitochondrion]
262. R00316_c: ATP [cytosol] + Acetate <=> Pyrophosphate [cytosol] + Acetyl adenylate
263. R00328_a: GDP [apicoplast] + H2O [apicoplast] <=> GMP [apicoplast] + Orthophosphate [apicoplast]
264. R00328_er: H2O [endoplasmic_reticulum] + GDP [endoplasmic_reticulum] <=> Orthophosphate [endoplasmic_reticulum] + GMP [endoplasmic_reticulum]
265. R00330_c: GDP [cytosol] + ATP [cytosol] <=> GTP [cytosol] + ADP [cytosol]
266. R00332_c: GMP [cytosol] + ATP [cytosol] <=> GDP [cytosol] + ADP [cytosol]
267. R00335_a: GTP [apicoplast] + H2O [apicoplast] <=> Orthophosphate [apicoplast] + GDP [apicoplast]
268. R00335_c: GTP [cytosol] + H2O [cytosol] <=> GDP [cytosol] + Orthophosphate [cytosol]
269. R00341_c: ATP [cytosol] + Oxaloacetate [cytosol] <=> Phosphoenolpyruvate [cytosol] + CO2 [cytosol] + ADP [cytosol]
270. R00342_m: (S)-Malate [mitochondrion] + NAD+ [mitochondrion] <=> NADH [mitochondrion] + Oxaloacetate [mitochondrion] + H+ [mitochondrion]
271. R00345_c: Orthophosphate [cytosol] + Oxaloacetate [cytosol] <=> Phosphoenolpyruvate [cytosol] + H2O [cytosol] + CO2 [cytosol]
272. R00351_m: CoA [mitochondrion] + Citrate <=> Oxaloacetate [mitochondrion] + H2O [mitochondrion] + Acetyl-CoA [mitochondrion]
273. R00355_c: 2-Oxoglutarate [cytosol] + L-Aspartate [cytosol] <=> L-Glutamate [cytosol] + Oxaloacetate [cytosol]
274. R00355_m: L-Aspartate [mitochondrion] + 2-Oxoglutarate [mitochondrion] <=> L-Glutamate [mitochondrion] + Oxaloacetate [mitochondrion]
275. R00371_m: Glycine [mitochondrion] + Acetyl-CoA [mitochondrion] <=> CoA [mitochondrion] + L-2-Amino-3-oxobutanoic acid
276. R00405_m: CoA [mitochondrion] + ATP [mitochondrion] + Succinate <=> Orthophosphate [mitochondrion] + Succinyl-CoA [mitochondrion] + ADP [mitochondrion]
277. R00408_m: FAD [mitochondrion] + Succinate <=> FADH2 [mitochondrion] + Fumarate [mitochondrion]
278. R00415_c: N-Acetyl-D-glucosamine 1-phosphate + UTP [cytosol] <=> Pyrophosphate [cytosol] + UDP-N-acetyl-D-glucosamine [cytosol]
279. R00416_c: N-Acetyl-alpha-D-glucosamine 1-phosphate + UTP [cytosol] <=> Pyrophosphate [cytosol] + UDP-N-acetyl-D-glucosamine [cytosol]
280. R00418_c: UDP-N-acetyl-D-glucosamine [cytosol] <=> UDP-N-acetyl-D-galactosamine
281. R00424_c: GTP [cytosol] + H2O [cytosol] <=> 2-Amino-4-hydroxy-6-(erythro-1,2,3-trihydroxypropyl)dihydropteridinetriphosphate + Formate [cytosol]
282. R00428_c: GTP [cytosol] + H2O [cytosol] <=> Formamidopyrimidine nucleoside triphosphate
283. R00430_a: Pyruvate [apicoplast] + GTP [apicoplast] <=> Phosphoenolpyruvate [apicoplast] + GDP [apicoplast]
284. R00430_c: GTP [cytosol] + Pyruvate [cytosol] <=> GDP [cytosol] + Phosphoenolpyruvate [cytosol]
285. R00432_m: CoA [mitochondrion] + GTP [mitochondrion] + Succinate <=> Orthophosphate [mitochondrion] + GDP [mitochondrion] + Succinyl-CoA [mitochondrion]
286. R00434_c: GTP [cytosol] <=> Pyrophosphate [cytosol] + 3',5'-Cyclic GMP
287. R00462_c: L-Lysine [cytosol] <=> Cadaverine + CO2 [cytosol]
288. R00497_c: Glycine [cytosol] + ATP [cytosol] + gamma-L-Glutamyl-L-cysteine <=> Orthophosphate [cytosol] + ADP [cytosol] + Glutathione [cytosol]
289. R00512_a: CMP [apicoplast] + ATP [apicoplast] <=> ADP [apicoplast] + CDP [apicoplast]
290. R00514_a: CDP [apicoplast] + H2O [apicoplast] <=> Orthophosphate [apicoplast] + CMP [apicoplast]
291. R00548_a: FMN [apicoplast] + H2O [apicoplast] <=> Orthophosphate [apicoplast] + Riboflavin [apicoplast]
292. R00549_c: Riboflavin [cytosol] + ATP [cytosol] <=> FMN [cytosol] + ADP [cytosol]
293. R00551_c: L-Arginine [cytosol] + H2O [cytosol] <=> L-Ornithine [cytosol] + Urea
294. R00557_m: L-Arginine [mitochondrion] + Oxygen [mitochondrion] + NADPH [mitochondrion] <=> NADP+ [mitochondrion] + Nitric oxide + L-Citrulline [mitochondrion]
295. R00566_c: L-Arginine [cytosol] <=> Agmatine + CO2 [cytosol]
296. R00569_a: CTP [apicoplast] + H2O [apicoplast] <=> CDP [apicoplast] + Orthophosphate [apicoplast]
297. R00570_c: ATP [cytosol] + CDP [cytosol] <=> CTP [cytosol] + ADP [cytosol]
298. R00570_m: CDP [mitochondrion] + ATP [mitochondrion] <=> CTP [mitochondrion] + ADP [mitochondrion]
299. R00571_c: ATP [cytosol] + NH3 [cytosol] + UTP [cytosol] <=> CTP [cytosol] + Orthophosphate [cytosol] + ADP [cytosol]
300. R00573_c: L-Glutamine [cytosol] + ATP [cytosol] + H2O [cytosol] + UTP [cytosol] <=> CTP [cytosol] + Orthophosphate [cytosol] + L-Glutamate [cytosol] + ADP [cytosol]
301. R00575_c: HCO3- [cytosol] + L-Glutamine [cytosol] + 2 ATP [cytosol] + H2O [cytosol] <=> Carbamoyl phosphate [cytosol] + Orthophosphate [cytosol] + L-Glutamate [cytosol] + 2 ADP [cytosol]
302. R00578_c: L-Glutamine [cytosol] + ATP [cytosol] + H2O [cytosol] + L-Aspartate [cytosol] <=> Pyrophosphate [cytosol] + AMP [cytosol] + L-Asparagine [cytosol] + L-Glutamate [cytosol]
303. R00602_a: Methanol [apicoplast] + H2O2 [apicoplast] <=> Formaldehyde [apicoplast] + 2 H2O [apicoplast]
304. R00602_m: Methanol [mitochondrion] + H2O2 [mitochondrion] <=> Formaldehyde [mitochondrion] + 2 H2O [mitochondrion]
305. R00617_c: ATP [cytosol] + Thiamin monophosphate <=> Thiamin diphosphate [cytosol] + ADP [cytosol]
306. R00619_a: ATP [apicoplast] + Thiamin [apicoplast] <=> AMP [apicoplast] + Thiamin diphosphate [apicoplast]
307. R00621_m: Thiamin diphosphate [mitochondrion] + 2-Oxoglutarate [mitochondrion] <=> CO2 [mitochondrion] + 3-Carboxy-1-hydroxypropyl-ThPP
308. R00645_m: Ascorbate [mitochondrion] <=> Monodehydroascorbate + H+ [mitochondrion]
309. R00653_a: N-Formyl-L-methionine + H2O [apicoplast] <=> Formate [apicoplast] + L-Methionine [apicoplast]
310. R00658_c: 2-Phospho-D-glycerate <=> Phosphoenolpyruvate [cytosol] + H2O [cytosol]
311. R00667_c: 2-Oxoglutarate [cytosol] + L-Ornithine [cytosol] <=> L-Glutamate [cytosol] + L-Glutamate 5-semialdehyde
312. R00670_c: L-Ornithine [cytosol] <=> CO2 [cytosol] + Putrescine [cytosol]
313. R00694_c: 2-Oxoglutarate [cytosol] + L-Phenylalanine [cytosol] <=> Phenylpyruvate + L-Glutamate [cytosol]
314. R00698_a: L-Phenylalanine [apicoplast] <=> 2-Phenylacetamide [apicoplast]
315. R00698_m: L-Phenylalanine [mitochondrion] <=> 2-Phenylacetamide [mitochondrion]
316. R00703_c: (S)-Lactate [cytosol] + NAD+ [cytosol] <=> H+ [cytosol] + Pyruvate [cytosol] + NADH [cytosol]
317. R00704_c: NAD+ [cytosol] + (R)-Lactate [cytosol] <=> H+ [cytosol] + Pyruvate [cytosol] + NADH [cytosol]
318. R00719_a: ITP [apicoplast] + H2O [apicoplast] <=> Orthophosphate [apicoplast] + IDP [apicoplast]
319. R00722_c: ATP [cytosol] + IDP [cytosol] <=> ITP [cytosol] + ADP [cytosol]
320. R00722_m: ATP [mitochondrion] + IDP [mitochondrion] <=> ADP [mitochondrion] + ITP [mitochondrion]
321. R00727_m: CoA [mitochondrion] + Succinate + ITP [mitochondrion] <=> Orthophosphate [mitochondrion] + Succinyl-CoA [mitochondrion] + IDP [mitochondrion]
322. R00734_c: 2-Oxoglutarate [cytosol] + L-Tyrosine [cytosol] <=> L-Glutamate [cytosol] + 3-(4-Hydroxyphenyl)pyruvate
323. R00756_c: ATP [cytosol] + D-Fructose 6-phosphate [cytosol] <=> D-Fructose 1,6-bisphosphate + ADP [cytosol]
324. R00760_c: ATP [cytosol] + D-Fructose [cytosol] <=> ADP [cytosol] + D-Fructose 6-phosphate [cytosol]
325. R00761_c: Orthophosphate [cytosol] + D-Fructose 6-phosphate [cytosol] <=> H2O [cytosol] + D-Erythrose 4-phosphate [cytosol] + Acetyl phosphate
326. R00764_c: Pyrophosphate [cytosol] + D-Fructose 6-phosphate [cytosol] <=> D-Fructose 1,6-bisphosphate + Orthophosphate [cytosol]
327. R00768_a: D-Fructose 6-phosphate [apicoplast] + L-Glutamine [apicoplast] <=> D-Glucosamine 6-phosphate [apicoplast] + L-Glutamate [apicoplast]
328. R00771_c: D-Glucose 6-phosphate <=> D-Fructose 6-phosphate [cytosol]
329. R00772_c: D-Mannose 6-phosphate <=> D-Fructose 6-phosphate [cytosol]
330. R00794_m: Nitrite [mitochondrion] + NAD+ [mitochondrion] + H2O [mitochondrion] <=> NADH [mitochondrion] + H+ [mitochondrion] + Nitrate [mitochondrion]
331. R00796_m: NADP+ [mitochondrion] + Nitrite [mitochondrion] + H2O [mitochondrion] <=> NADPH [mitochondrion] + H+ [mitochondrion] + Nitrate [mitochondrion]
332. R00829_c: Acetyl-CoA [cytosol] + Succinyl-CoA [cytosol] <=> 3-Oxoadipyl-CoA + CoA [cytosol]
333. R00830_m: Glycine [mitochondrion] + Succinyl-CoA [mitochondrion] <=> 5-Aminolevulinate [mitochondrion] + CoA [mitochondrion] + CO2 [mitochondrion]
334. R00835_c: NADP+ [cytosol] + D-Glucose 6-phosphate <=> NADPH [cytosol] + H+ [cytosol] + D-Glucono-1,5-lactone 6-phosphate
335. R00840_c: Inositol 1-phosphate <=> D-Glucose 6-phosphate
336. R00842_a: sn-Glycerol 3-phosphate [apicoplast] + NAD+ [apicoplast] <=> NADH [apicoplast] + H+ [apicoplast] + Glycerone phosphate [apicoplast]
337. R00842_c: sn-Glycerol 3-phosphate [cytosol] + NAD+ [cytosol] <=> H+ [cytosol] + Glycerone phosphate [cytosol] + NADH [cytosol]
338. R00842_m: NAD+ [mitochondrion] + sn-Glycerol 3-phosphate [mitochondrion] <=> Glycerone phosphate [mitochondrion] + NADH [mitochondrion] + H+ [mitochondrion]
339. R00847_c: ATP [cytosol] + Glycerol [cytosol] <=> sn-Glycerol 3-phosphate [cytosol] + ADP [cytosol]
340. R00848_m: FAD [mitochondrion] + sn-Glycerol 3-phosphate [mitochondrion] <=> Glycerone phosphate [mitochondrion] + FADH2 [mitochondrion]
341. R00851_a: sn-Glycerol 3-phosphate [apicoplast] + Acyl-CoA [apicoplast] <=> CoA [apicoplast] + 1-Acyl-sn-glycerol 3-phosphate [apicoplast]
342. R00851_m: Acyl-CoA [mitochondrion] + sn-Glycerol 3-phosphate [mitochondrion] <=> CoA [mitochondrion] + 1-Acyl-sn-glycerol 3-phosphate [mitochondrion]
343. R00885_c: GTP [cytosol] + D-Mannose 1-phosphate <=> Pyrophosphate [cytosol] + GDP-mannose [cytosol]
344. R00888_c: GDP-mannose [cytosol] <=> H2O [cytosol] + GDP-4-dehydro-6-deoxy-D-mannose
345. R00893_c: L-Cysteine [cytosol] + Oxygen [cytosol] <=> 3-Sulfino-L-alanine
346. R00894_c: ATP [cytosol] + L-Cysteine [cytosol] + L-Glutamate [cytosol] <=> Orthophosphate [cytosol] + ADP [cytosol] + gamma-L-Glutamyl-L-cysteine
347. R00896_c: 2-Oxoglutarate [cytosol] + L-Cysteine [cytosol] <=> Mercaptopyruvate + L-Glutamate [cytosol]
348. R00899_a: Cys-Gly [apicoplast] + H2O [apicoplast] <=> Glycine [apicoplast] + L-Cysteine [apicoplast]
349. R00899_c: H2O [cytosol] + Cys-Gly [cytosol] <=> Glycine [cytosol] + L-Cysteine [cytosol]
350. R00899_m: H2O [mitochondrion] + Cys-Gly [mitochondrion] <=> Glycine [mitochondrion] + L-Cysteine [mitochondrion]
351. R00907_c: L-Alanine [cytosol] + 3-Oxopropanoate <=> beta-Alanine + Pyruvate [cytosol]
352. R00920_c: Propanoate + CoA [cytosol] + ATP [cytosol] <=> Orthophosphate [cytosol] + ADP [cytosol] + Propanoyl-CoA [cytosol]
353. R00925_c: Propanoate + CoA [cytosol] + ATP [cytosol] <=> Pyrophosphate [cytosol] + AMP [cytosol] + Propanoyl-CoA [cytosol]
354. R00926_c: CoA [cytosol] + Propinol adenylate <=> AMP [cytosol] + Propanoyl-CoA [cytosol]
355. R00927_c: Acetyl-CoA [cytosol] + Propanoyl-CoA [cytosol] <=> CoA [cytosol] + 2-Methylacetoacetyl-CoA
356. R00936_c: Tetrahydrofolate [cytosol] + NAD+ [cytosol] <=> Dihydrofolate + H+ [cytosol] + NADH [cytosol]
357. R00937_c: Tetrahydrofolate [cytosol] + 2 NAD+ [cytosol] <=> Folate [cytosol] + 2 H+ [cytosol] + 2 NADH [cytosol]
358. R00939_c: Tetrahydrofolate [cytosol] + NADP+ [cytosol] <=> NADPH [cytosol] + Dihydrofolate + H+ [cytosol]
359. R00940_c: Tetrahydrofolate [cytosol] + 2 NADP+ [cytosol] <=> 2 NADPH [cytosol] + Folate [cytosol] + 2 H+ [cytosol]
360. R00942_c: Tetrahydrofolate [cytosol] + ATP [cytosol] + L-Glutamate [cytosol] <=> Tetrahydrofolyl-[Glu](2) + Orthophosphate [cytosol] + ADP [cytosol]
361. R00943_c: Tetrahydrofolate [cytosol] + ATP [cytosol] + Formate [cytosol] <=> Orthophosphate [cytosol] + 10-Formyltetrahydrofolate + ADP [cytosol]
362. R00944_c: H2O [cytosol] + 10-Formyltetrahydrofolate <=> Tetrahydrofolate [cytosol] + Formate [cytosol]
363. R00945_c: Glycine [cytosol] + 5,10-Methylenetetrahydrofolate [cytosol] + H2O [cytosol] <=> Tetrahydrofolate [cytosol] + L-Serine [cytosol]
364. R00946_c: L-Homocysteine [cytosol] + 5-Methyltetrahydrofolate <=> Tetrahydrofolate [cytosol] + L-Methionine [cytosol]
365. R00955_c: UDP-glucose [cytosol] + D-Galactose 1-phosphate <=> D-Glucose 1-phosphate + UDP-D-galactose [cytosol]
366. R00961_a: H2O [apicoplast] + IDP [apicoplast] <=> IMP [apicoplast] + Orthophosphate [apicoplast]
367. R00961_er: IDP [endoplasmic_reticulum] + H2O [endoplasmic_reticulum] <=> IMP [endoplasmic_reticulum] + Orthophosphate [endoplasmic_reticulum]
368. R00965_c: Orotidine 5'-phosphate <=> UMP [cytosol] + CO2 [cytosol]
369. R00969_c: P1,P4-Bis(5'-uridyl) tetraphosphate + H2O [cytosol] <=> UMP [cytosol] + UTP [cytosol]
370. R01001_c: L-Cystathionine + H2O [cytosol] <=> L-Cysteine [cytosol] + 2-Oxobutanoate + NH3 [cytosol]
371. R01004_c: H2O [cytosol] + Dolichyl diphosphate [cytosol] <=> Orthophosphate [cytosol] + Dolichyl phosphate [cytosol]
372. R01005_c: UDP-glucose [cytosol] + Dolichyl phosphate [cytosol] <=> Dolichyl beta-D-glucosyl phosphate [cytosol] + UDP [cytosol]
373. R01005_er: Dolichyl phosphate [endoplasmic_reticulum] + UDP-glucose [endoplasmic_reticulum] <=> UDP [endoplasmic_reticulum] + Dolichyl beta-D-glucosyl phosphate [endoplasmic_reticulum]
374. R01007_c: Dolichyl phosphate [cytosol] + UDP-N-acetyl-D-glucosamine [cytosol] <=> N-Acetyl-D-glucosaminyldiphosphodolichol + UMP [cytosol]
375. R01009_c: Dolichyl phosphate [cytosol] + GDP-mannose [cytosol] <=> GDP [cytosol] + Dolichyl phosphate D-mannose [cytosol]
376. R01009_er: Dolichyl phosphate [endoplasmic_reticulum] + GDP-mannose [endoplasmic_reticulum] <=> GDP [endoplasmic_reticulum] + Dolichyl phosphate D-mannose [endoplasmic_reticulum]
377. R01015_a: (2R)-2-Hydroxy-3-(phosphonooxy)-propanal [apicoplast] <=> Glycerone phosphate [apicoplast]
378. R01015_c: (2R)-2-Hydroxy-3-(phosphonooxy)-propanal [cytosol] <=> Glycerone phosphate [cytosol]
379. R01016_c: Glycerone phosphate [cytosol] <=> Methylglyoxal [cytosol] + Orthophosphate [cytosol]
380. R01018_a: CTP [apicoplast] + Dolichol <=> CDP [apicoplast] + Dolichyl phosphate [apicoplast]
381. R01021_c: Choline [cytosol] + ATP [cytosol] <=> Choline phosphate + ADP [cytosol]
382. R01030_c: H2O [cytosol] + sn-glycero-3-Phosphocholine [cytosol] <=> sn-Glycerol 3-phosphate [cytosol] + Choline [cytosol]
383. R01049_a: D-Ribose 5-phosphate [apicoplast] + ATP [apicoplast] <=> AMP [apicoplast] + 5-Phospho-alpha-D-ribose 1-diphosphate [apicoplast]
384. R01049_c: ATP [cytosol] + D-Ribose 5-phosphate [cytosol] <=> 5-Phospho-alpha-D-ribose 1-diphosphate [cytosol] + AMP [cytosol]
385. R01055_a: D-Ribose 5-phosphate [apicoplast] + Uracil [apicoplast] <=> Pseudouridine 5'-phosphate [apicoplast] + H2O [apicoplast]
386. R01055_c: D-Ribose 5-phosphate [cytosol] + Uracil [cytosol] <=> H2O [cytosol] + Pseudouridine 5'-phosphate [cytosol]
387. R01055_m: Uracil [mitochondrion] + D-Ribose 5-phosphate [mitochondrion] <=> Pseudouridine 5'-phosphate [mitochondrion] + H2O [mitochondrion]
388. R01056_c: D-Ribose 5-phosphate [cytosol] <=> D-Ribulose 5-phosphate [cytosol]
389. R01057_c: alpha-D-Ribose 1-phosphate <=> D-Ribose 5-phosphate [cytosol]
390. R01061_c: NAD+ [cytosol] + Orthophosphate [cytosol] + (2R)-2-Hydroxy-3-(phosphonooxy)-propanal [cytosol] <=> H+ [cytosol] + 3-Phospho-D-glyceroyl phosphate [cytosol] + NADH [cytosol]
391. R01061_m: Orthophosphate [mitochondrion] + NAD+ [mitochondrion] + (2R)-2-Hydroxy-3-(phosphonooxy)-propanal [mitochondrion] <=> NADH [mitochondrion] + 3-Phospho-D-glyceroyl phosphate [mitochondrion] + H+ [mitochondrion]